Overview of release, homeostatic control, and signaling of extracellular ATP
Extracellular ATP acts as a damage-associated molecular pattern (DAMP) signal in plants. Kiwamu Tanaka, et al. Front Plant Sci. 2014;5:446. PMC4153020, FIGURE 2

Overview of release, homeostatic control, and signaling of extracellular ATP. Wounding (i.e., cell breakage) is a good example of the release of ATP molecules shown as “lightning” symbols. In addition, a variety of stimuli, e.g., abiotic and biotic stresses can induce ATP release (see Table in detail). These events are suggested to be mediated by an ABC transporter (), PM-ANT1 transporter (), or exocytotic secretion (). Once cellular ATP (1–10 mM) appears in the apoplast, ATP becomes a signal, i.e., a DAMP signal. The released ATP is then recognized by plasma membrane-localized purinergic receptor, P2K1 (DORN1; left side), which in turn can elevate cytosolic free Ca2+ concentrations, [Ca2+] (). This causes production of nitric oxide (NO) or ROS (; ). The second messenger trio, Ca2+, NO, and ROS activates cellular signaling pathways that eventually lead to induction of various physiological responses, including activation of gene expression. The concentration of extracellular ATP is modulated through the action of ectoapyrases (APY; ) and other phosphatases, e.g., purple acid phosphatases (PAP; ). After hydrolyses, the end product AMP is further processed to adenosine (Ado) by hypothetical 5′-nucleotidases, 5NT () and further to adenine (Ade) by nucleoside hydrolases, NSH, e.g., NSH3 (). Both adenosine and adenine can be reimported into cells by equilibrative nucleoside transporters, ENT, e.g., ENT3 () and hypothetical purine permeases (PUP), respectively, and then enter the salvage pathway (). In other respects, vacuole nucleosides from RNA degradation are exported into cytosolic area by another ENT, e.g., ENT1 (), that also contributes to cytosolic nucleotide pools. The figure was reconstructed from several schemes in the previous publications (; ; ; ; ). Abbreviations: Cyt, cytoplasm; PM, plasma membrane; ECM, extracellular milieu.

Candidate Homo sapiens genes, from OCR of the figure and alias matching: MFAP1, NT5E, ADO
